EC 1.7.1.6: azobenzene reductase (BRENDA) (part 6 of 6)

Protein in Pseudomonas sp. KF46: Orange II azoreductase induced by both Orange II and carboxy-Orange II [Zimmermann 1982]
Substrates and products in Pseudomonas sp. KF46: 1-(4'-carboxyphenylazo)-2-naphthol + NAD(P)H -> 4-amino-1-benzoic acid + NAD(P)+ + 1-amino-2-hydroxynaphthalene [Zimmermann 1982]; 1-(4'-phosphophenylazo)-2-naphthol + NAD(P)H -> 4-amino-1-benzenephosphate + NAD(P)+ + 1-amino-2-hydroxynaphthalene [Zimmermann 1982]; 1-(4'-sulfonaminophenylazo-)2-naphthol + NAD(P)H -> 4-amino-1-benzenesulfonamine + NAD(P)+ + 1-amino-2-hydroxynaphthalene [Zimmermann 1982]; 4-(dimethylamino)azobenzene + 2 NADPH -> N,N-dimethyl-1,4-phenylenediamine + aniline + 2 NADP+ + 2 H+ (Orange II azoreductase: requirement for substrates with a 2-naphthol moiety) [Zimmermann 1982]; 4-[(2-hydroxy-1-naphthalenyl)azo]benzene sulfonic acid + NAD(P)H -> 4-amino-1-benzenesulfonic acid + NAD(P)+ + 1-amino-2-hydroxynaphthalene (trivial name Orange II) [Zimmermann 1982]

Protein in Pseudomonas sp. K24: studied in [Zimmermann 1984]
Natural substrates and products in Pseudomonas sp. K24: 4-(dimethylamino)azobenzene + 2 NADPH -> N,N-dimethyl-1,4-phenylenediamine + aniline + 2 NADP+ + 2 H+ (key enzyme of azo dye degradation, selective agent during experimental evolution in continuous cultures) [Zimmermann 1984]
Substrates and products in Pseudomonas sp. K24: 1-(4'-carboxyphenylazo)-4-naphthol + NAD(P)H -> 4-amino-1-benzoic acid + NAD(P)+ + 1-amino-4-hydroxynaphthalene [Zimmermann 1984]; 4-(dimethylamino)azobenzene + 2 NADPH -> N,N-dimethyl-1,4-phenylenediamine + aniline + 2 NADP+ + 2 H+ (Orange I azoreductase: absolute requirement for a hydroxyl group in 4'-position of the naphthol ring of the substrate molecule) [Zimmermann 1984]; 4-(dimethylamino)azobenzene + 2 NADPH -> N,N-dimethyl-1,4-phenylenediamine + aniline + 2 NADP+ + 2 H+ (Orange II azoreductase: requirement for substrates with a 2-naphthol moiety) [Zimmermann 1984]; 4-[(4-hydroxy-1-naphthalenyl)azo]benzene sulfonic acid + NAD(P)H -> 4-amino-benzenesulfonic acid + 1-amino-4-hydroxynaphthalene + NADP+ (trivial name Orange I) [Zimmermann 1984]

Protein in Anaerostipes hadrus / Bacteroides sp. / Butyrivibrio sp. / Clostridium paraputrificum / Clostridium sp. / Eubacterium sp.: studied in [Rafii 1990]
Substrates and products in Anaerostipes hadrus / Bacteroides sp. / Butyrivibrio sp. / Clostridium paraputrificum / Clostridium sp. / Eubacterium sp.: 4-(dimethylamino)azobenzene + 2 NADPH -> N,N-dimethyl-1,4-phenylenediamine + aniline + 2 NADP+ + 2 H+ [Rafii 1990]; direct blue 15 + NAD(P)H -> 3,3'-dimethoxybenzidine + 1-hydroxy-2,8-diamino-3,6-naphthalenedisulfonic acid + NAD(P)+ [Rafii 1990]
Cofactors in Anaerostipes hadrus / Bacteroides sp. / Butyrivibrio sp. / Clostridium paraputrificum / Clostridium sp. / Eubacterium sp.: effect of different cofactors on azoreductase activity of intestinal anaerobic bacteria [Rafii 1990]
Localisation in Anaerostipes hadrus / Bacteroides sp. / Butyrivibrio sp. / Clostridium paraputrificum / Clostridium sp. / Eubacterium sp.: extracellular [Rafii 1990]
Oxidation stability in Anaerostipes hadrus / Bacteroides sp. / Butyrivibrio sp. / Clostridium paraputrificum / Clostridium sp. / Eubacterium sp.: inactivation by oxygen [Rafii 1990]

Protein in Bacillus sp. (in: Bacteria) SF: studied in [Maier 2004, Chen 2006]
Substrates and products in Bacillus sp. (in: Bacteria) SF: Acid orange 5 + NADH -> ? (36% of activity) [Maier 2004]; di-sodium-(R)-benzyl-azo-2,7-dihydroxy-3,6-disulfonyl-naphthaline + NADH -> ? [Maier 2004]; Direct blue 71 + NADH -> ? (75% of activity) [Maier 2004]; Basic violet 3, Basic Red 9, Acid Blue 74, Acid blue 225, and Disperse red 86 are not metabolized [Maier 2004]; several derivatives of di-sodium-(R)-benzyl-azo-2,7-dihydroxy-3,6-disulfonyl-naphthaline tested as substrates are found to be metabolized [Maier 2004]

Protein in Pigmentiphaga kullae K24: Q6YAN1 (previously Pseudomonas sp. K24) [Bluemel 2003]; studied in [Chen 2006]; Q6YAN1 (K24) [Bafana 2008b]
Natural substrates and products in Pigmentiphaga kullae K24: 1-(4'-carboxyphenylazo)-4-naphthol + NAD(P)H -> 4-amino-1-benzoic acid + NAD(P)+ + 1-amino-4-hydroxynaphthalene (substrate can be utilized as sole carbon and energy source) [Bluemel 2003]
Substrates and products in Pigmentiphaga kullae K24: 1-(4'-carboxyphenylazo)-4-naphthol + NAD(P)H -> 4-amino-1-benzoic acid + NAD(P)+ + 1-amino-4-hydroxynaphthalene (substrate is carboxy-Orange I) [Bluemel 2003]; 4-(4-nitrophenylazo)-1-naphthol + NAD(P)H -> ? (substrate is Magneson II, 13% of the activity with carboxy-Orange I) [Bluemel 2003]

Protein in Brevibacillus laterosporus RRK1: studied in [Sandhya 2008]
Substrates and products in Brevibacillus laterosporus RRK1: golden yellow + NADH + H+ -> ? [Sandhya 2008]; red RB + NADH + H+ -> ? [Sandhya 2008]; remazol orange + NADH + H+ -> ? [Sandhya 2008]; remazol red + NADH + H+ -> ? [Sandhya 2008]; remazol yellow + NADH + H+ -> ? [Sandhya 2008]

Protein in Enterococcus faecium ATCC 6569: studied in [Macwana 2009]
Substrates and products in Enterococcus faecium ATCC 6569: acid red 88 + NADH + H+ -> ? + NAD+ [Macwana 2009]; Congo red + NADH + H+ -> ? + NAD+ [Macwana 2009]; direct blue 15 + NADH + H+ -> ? + NAD+ [Macwana 2009]; methyl red + NADH + H+ -> ? + NAD+ [Macwana 2009]; no substrates: ponceau S, tartrazine, amaranth [Macwana 2009]

Protein in Nostoc sp.: azoR (Q8YV76) [Devi 2012]
Cofactors in Nostoc sp.: FMN (enzyme sequence consists of different sites such as FMN-dependent NADH-azoreductase site azoR, residues 2-204, flavodoxin-like fold, residues 2-205, NADPH-dependent FMN reductase, residues 2-205, cAMP and cGMP-dependent protein kinase phosphorylation site) [Devi 2012]; NADH (enzyme sequence consists of different sites such as FMN-dependent NADH-azoreductase site azoR, residues 2-204, flavodoxin-like fold, residues 2-205, NADPH-dependent FMN reductase, residues 2-205, cAMP and cGMP-dependent protein kinase phosphorylation site) [Devi 2012]; NADPH (enzyme sequence consists of different sites such as FMN-dependent NADH-azoreductase site azoR, residues 2-204, flavodoxin-like fold, residues 2-205, NADPH-dependent FMN reductase, residues 2-205, cAMP and cGMP-dependent protein kinase phosphorylation site) [Devi 2012]
Crystal structure in Nostoc sp.: homology modeling and multiple sequence alignment shows conserved regions at different stretches from amino acid residues 1-11, 40-57, 82-120 and 161-177 [Devi 2012]
Names used in Nostoc sp.: NADH-azoreductase [Devi 2012]

Protein in Enterococcus sp. L2: studied in [Rathod 2017]
Substrates and products in Enterococcus sp. L2: acid red 119 + NADH + H+ -> ? + NAD+ [Rathod 2017]; mordant blue 13 + NADH + H+ -> ? + NAD+ [Rathod 2017]; the enzyme from strain L2 decolorizes a wide spectrum of azo dyes with a constantly high activity, overview [Rathod 2017]; reactive black B5 + NADH + H+ -> ? + NAD+ [Rathod 2017]; reactive blue 222 + NADH + H+ -> ? + NAD+ [Rathod 2017]

Protein in Bacillus subtilis ATCC 6633 / Bacillus subtilis ISW1214: studied in [Suzuki 2019]
Substrates and products in Bacillus subtilis ATCC 6633 / Bacillus subtilis ISW1214: Acid Orange 52 + NADPH + H+ -> ? [Suzuki 2019]; Acid Red 88 + NADPH + H+ -> ? [Suzuki 2019]; Acid Yellow 23 + NADPH + H+ -> ? [Suzuki 2019]; Cibacron Marine + NADPH + H+ -> ? [Suzuki 2019]; Congo Red + NADPH + H+ -> ? [Suzuki 2019]

Protein in Geobacillus stearothermophilus IFO 13737: studied in [Suzuki 2019]
Substrates and products in Geobacillus stearothermophilus IFO 13737: Acid Orange 52 + NADPH + H+ -> ? [Suzuki 2019]; Acid Red 88 + NADPH + H+ -> ? [Suzuki 2019]; Acid Yellow 23 + NADPH + H+ -> ? [Suzuki 2019]; Congo Red + NADPH + H+ -> ? [Suzuki 2019]; Direct Brown 44 + NADPH + H+ -> ? [Suzuki 2019]

Protein in Tyzzerella nexilis: studied in [Rafii 1990]
Substrates and products in Tyzzerella nexilis: 4-(dimethylamino)azobenzene + 2 NADPH -> N,N-dimethyl-1,4-phenylenediamine + aniline + 2 NADP+ + 2 H+ [Rafii 1990]
Cofactors in Tyzzerella nexilis: effect of different cofactors on azoreductase activity of intestinal anaerobic bacteria [Rafii 1990]
Localisation in Tyzzerella nexilis: extracellular [Rafii 1990]
Oxidation stability in Tyzzerella nexilis: inactivation by oxygen [Rafii 1990]

Protein in Microtus pennsylvanicus: meadow vole [Smith 1969]
Substrates and products in Microtus pennsylvanicus: 1,2-dimethyl-4(p-carboxyphenylazo)-5-hydroxybenzene + NADPH -> 1,2-dimethyl-4-amino-5-hydroxybenzene + p-carboxyphenylamine + NADP+ [Smith 1969]; 4-(dimethylamino)azobenzene + 2 NADPH -> N,N-dimethyl-1,4-phenylenediamine + aniline + 2 NADP+ + 2 H+ [Smith 1969]
Specific activity in Microtus pennsylvanicus: 0.06 µmol/min/mg (activity in liver supernatant fraction) [Smith 1969]
Source tissue in Microtus pennsylvanicus: liver [Smith 1969]

Protein in Pigmentiphaga kullae K24, ATCC BAA-795: EV675_5449 (D5HN83) [Chen 2010]
Substrates and products in Pigmentiphaga kullae K24, ATCC BAA-795: Methyl Red, Amaranth, Ponceau BS, Ponceau S, Orange II, Orange G, Megneson II, 1-(4-nitrophenylazo)-2-naphthol, and 4-(4-nitrophenylazo)-resorcinol are not reduced by AzoB [Chen 2010]; N,N-dimethyl-1,4-phenylenediamine + aniline + 2 NADP+ -> 4-(dimethylamino)azobenzene + 2 NADPH + 2 H+ [Chen 2010]; Orange I + NADH -> ? (both NADH and NADPH can be used as an electron donor for its activity with 4-(4-hydroxy-1-naphthylazo)benzenesulfonic acid (Orange I) as substrate) [Chen 2010]; Orange I + NADPH -> ? (both NADH and NADPH can be used as an electron donor for its activity with 4-(4-hydroxy-1-naphthylazo)benzenesulfonic acid (Orange I) as substrate) [Chen 2010]

Protein in Shewanella xiamenensis BC01: A0A073KHN9 [Zhang 2015]
Substrates and products in Shewanella xiamenensis BC01: Congo red + NADH + H+ -> ? + NAD+ [Zhang 2015]; methyl orange + NADH + H+ -> ? + NAD+ [Zhang 2015]; methyl red + 2 NADH + 2 H+ -> anthranilate + 4-amino-N,N-dimethylaniline + 2 NAD+ (i.e. 4-dimethylaminoazobenzene-2'-carboxylic acid) [Zhang 2015]; substrate specificity: the catalytic efficiency of AzrS follows the descending order of methyl red, methyl orange, and congo red. The enzyme has a wide substrate range of azo dyes [Zhang 2015]

Protein in Xenophilus azovorans KF46F / DSM 13620: azoB (Q8KU07) (formerly Pseudomonas sp. KF46F) [Blumel 2002]; azoB (Q8KU07) (KF46F) [Bafana 2008b]
Natural substrates and products in Xenophilus azovorans KF46F / DSM 13620: 1-(4'-carboxyphenylazo)-2-naphthol + NAD(P)H -> 4-amino-1-benzoic acid + NAD(P)+ + 1-amino-2-hydroxynaphthalene (substrate can be utilized as sole carbon and energy source) [Blumel 2002]
Substrates and products in Xenophilus azovorans KF46F / DSM 13620: 1-(4'-carboxyphenylazo)-2-naphthol + NAD(P)H -> 4-amino-1-benzoic acid + NAD(P)+ + 1-amino-2-hydroxynaphthalene (substrate is carboxy-Orange II) [Blumel 2002]

Protein in Escherichia coli CD-2: studied in [Cui 2012]
Substrates and products in Escherichia coli CD-2: methyl red + NADH + H+ -> ? + NAD+ [Cui 2012]; methyl red + NADPH + H+ -> ? + NADP+ [Cui 2012]; enzyme additionally shows quinone reductase activity. When NAD(P)H is used as an electron donor, the purified enzyme can reduce menadione effectively with a quinone reductase activity of approximately 3.4 U ml-1 [Cui 2012]

Protein in Bacillus cereus T-105: T-105 [Matsudomi 1977]
Substrates and products in Bacillus cereus T-105: 4-(dimethylamino)azobenzene + 2 NADPH -> N,N-dimethyl-1,4-phenylenediamine + aniline + 2 NADP+ + 2 H+ [Matsudomi 1977]; new coccine + NADPH -> ? [Matsudomi 1977]

Protein in Capra hircus / Cricetinae / Felis catus / Ovis aries / Pigeon: studied in [Singh 1998]
Source tissue in Capra hircus / Cricetinae / Felis catus / Ovis aries / Pigeon: cecum (microbiol azoreductase activity) [Singh 1998]; intestine (microbiol azoreductase activity in large intestine) [Singh 1998]

Protein in Macaca mulatta: rhesus monkey [Singh 1998]
Source tissue in Macaca mulatta: cecum (microbiol azoreductase activity) [Singh 1998]; intestine (microbiol azoreductase activity in large intestine) [Singh 1998]

Protein in Oryctolagus cuniculus: rabbit [Singh 1998]
Source tissue in Oryctolagus cuniculus: cecum (microbiol azoreductase activity) [Singh 1998]; intestine (microbiol azoreductase activity in large intestine) [Singh 1998]

Protein in Saccharomyces cerevisiae: studied in [Ramalho 2005]
Inhibitors (-) in Saccharomyces cerevisiae: ferric chloride (1 mM leads to 80% inhibition, 2.5 mM leads to 98% inhibition) [Ramalho 2005]
Names used in Saccharomyces cerevisiae: azo reductase [Ramalho 2005]

Protein in Shewanella decolorationis: studied in [Xu 2007]
Metals and ions in Shewanella decolorationis: Fe3+ [Xu 2007]
Names used in Shewanella decolorationis: azoreductase [Xu 2007]

Protein in Enterococcus faecalis ATCC 27274: studied in [Punj 2009b]
Substrates and products in Enterococcus faecalis ATCC 27274: methyl red + NADH + H+ -> ? [Punj 2009b]; methyl red + NADPH + H+ -> ? [Punj 2009b]

Protein in Geobacter sulfurreducens PCA: studied in [Liu 2017]
Natural substrates and products in Geobacter sulfurreducens PCA: 4-(dimethylamino)azobenzene + NADPH + H+ -> N,N-dimethyl-1,4-phenylenediamine + aniline + NADP+ [Liu 2017]
Substrates and products in Geobacter sulfurreducens PCA: 4-([4-(dimethylamino)phenyl]diazenyl)benzene-1-sulfonate + NADPH + H+ -> ? + NADP+ (i.e. methyl orange) [Liu 2017]

Protein in uncultured bacterium: in colon of mice [Qiao 2021]
Substrates and products in uncultured bacterium: methyl 1-hydroxyl-2-cyano-3-(4-((4-acetoxy-3-(methoxycarbonyl)phenyl)diazenyl)benzyloxy)-12-oxo-oleana-2(3), 9(11)-dien-28-oate + ? -> bardoxolone methyl + methyl 2-acetoxy-5-aminobenzoate + ? [Qiao 2021]
Names used in uncultured bacterium: azoreductase [Qiao 2021]

Protein in Bifidobacterium adolescentis / Blautia obeum: studied in [Chen 2006]
Substrates and products in Bifidobacterium adolescentis / Blautia obeum: direct blue 15 + ? -> ? [Chen 2006]

Protein in Kocuria rosea / Kocuria varians / Micrococcus luteus / Staphylococcus epidermidis: studied in [Chen 2006]
Substrates and products in Kocuria rosea / Kocuria varians / Micrococcus luteus / Staphylococcus epidermidis: direct blue 14 + ? -> o-tolidine + ? [Chen 2006]

Protein in Bacillus amyloliquefaciens AB: azr (B3VPZ9) [Bafana 2008a]
Substrates and products in Bacillus amyloliquefaciens AB: direct red 28 + NADH + H+ -> benzidine + 4-aminobiphenyl + NAD+ [Bafana 2008a]

Protein in Bacillus sp. (in: Bacteria) B29: studied in [Ooi 2012]
Substrates and products in Bacillus sp. (in: Bacteria) B29: oxidized methyl red + NADH + H+ -> reduced methyl red + NAD+ [Ooi 2012]

Protein in Shewanella decolorationis S12: studied in [Xu 2007]

Protein in Bacillus sp. (in: Bacteria) OY-2 / Xenophilus azovorans KF46: studied in [Chen 2006]

Protein in Bacillus sp. (in: Bacteria) OY1-2: azr (Q9FAW5) (OY1-2) [Bafana 2008b]

Protein in Nostoc sp. PCC 7120: azoR (Q8YV76) [Devi 2012]

Protein in Pseudomonas putida MET94: studied in [Brissos 2014]

References:
[Matsudomi 1977] Matsudomi, N.; Kobayashi, K.; Akuta, S. Purification and some properties of new coccine (NC)-reductase from Bacillus cereus T-105 strain (1977), Agric. Biol. Chem., 41, 2323-2329.
[Zimmermann 1982] Zimmermann, T.; Kulla, H.G.; Leisinger, T. Properties of purified Orange II azoreductase, the enzyme initiating azo dye degradation by Pseudomonas KF46 (1982), Eur. J. Biochem., 129, 197-203.
[Zimmermann 1984] Zimmermann, T.; Gasser, F.; Kulla, H.G.; Leisinger, T. Comparison of two bacterial azoreductases acquired during adaptation to growth on azo dyes (1984), Arch. Microbiol., 138, 37-43.
[Rafii 1990] Rafii, F.; Franklin, W.; Cerniglia, C.E. Azoreductase activity of anaerobic bacteria isolated from human intestinal microflora (1990), Appl. Environ. Microbiol., 56, 2146-2151.
[Smith 1969] Smith, E.J.; Van Loon, E.J. 1,2-Dimethyl-4-(p-carboxyphenylazo)-5-hydroxybenzene. A convenient substrate for the measurement of azo reductase (1969), Anal. Biochem., 31, 315-320.
[Singh 1998] Singh, S.; Das, M.; Khanna, S.K. Azo reductase activity of microbial population from gastrointestinal tract segments of various animals species (1998), Indian J. Exp. Biol., 36, 99-103.
[Blumel 2002] Blumel, S.; Knackmuss, H.J.; Stolz, A. Molecular cloning and characterization of the gene coding for the aerobic azoreductase from Xenophilus azovorans KF46F (2002), Appl. Environ. Microbiol., 68, 3948-3955.
[Maier 2004] Maier, J.; Kandelbauer, A.; Erlacher, A.; Cavaco-Paulo, A.; Guebitz, G.M. A new alkali-thermostable azoreductase from Bacillus sp. strain SF (2004), Appl. Environ. Microbiol., 70, 837-844.
[Bluemel 2003] Bluemel, S.; Stolz, A. Cloning and characterization of the gene coding for the aerobic azoreductase from Pigmentiphaga kullae K24 (2003), Appl. Microbiol. Biotechnol., 62, 186-190.
[Ramalho 2005] Ramalho, P.A.; Paiva, S.; Cavaco-Paulo, A.; Casal, M.; Cardoso, M.H.; Ramalho, M.T. Azo reductase activity of intact Saccharomyces cerevisiae cells is dependent on the Fre1p component of plasma membrane ferric reductase (2005), Appl. Environ. Microbiol., 71, 3882-3888.
[Xu 2007] Xu, M.; Guo, J.; Kong, X.; Chen, X.; Sun, G. Fe(III)-enhanced Azo Reduction by Shewanella decolorationis S12 (2007), Appl. Microbiol. Biotechnol., 74, 1342-1349.
[Chen 2006] Chen, H. Recent advances in azo dye degrading enzyme research (2006), Curr. Protein Pept. Sci., 7, 101-111.
[Bafana 2008a] Bafana, A.; Chakrabarti, T.; Devi, S. Azoreductase and dye detoxification activities of Bacillus velezensis strain AB (2008), Appl. Microbiol. Biotechnol., 77, 1139-1144.
[Sandhya 2008] Sandhya, S.; Sarayu, K.; Uma, B.; Swaminathan, K. Decolorizing kinetics of a recombinant Escherichia coli SS125 strain harboring azoreductase gene from Bacillus latrosporus RRK1 (2008), Biores. Technol., 99, 2187-2191.
[Bafana 2008b] Bafana, A.; Chakrabarti, T. Lateral gene transfer in phylogeny of azoreductase enzyme (2008), Comput. Biol. Chem., 32, 191-197.
[Macwana 2009] Macwana, S.R.; Punj, S.; Cooper, J.; Schwenk, E.; John, G.H. Identification and Isolation of an Azoreductase from Enterococcus faecium (2009), Curr. Issues Mol. Biol., 12, 43-48.
[Chen 2010] Chen, H.; Feng, J.; Kweon, O.; Xu, H.; Cerniglia, C. Identification and molecular characterization of a novel flavin-free NADPH preferred azoreductase encoded by azoB in Pigmentiphaga kullae K24 (2010), BMC Biochem., 11, 13.
[Punj 2009b] Punj, S.; John, G. Purification and identification of an FMN-dependent NAD(P)H azoreductase from Enterococcus faecalis (2009), Curr. Issues Mol. Biol., 11, 59-66.
[Devi 2012] Devi, P.; Adhikari, S. Homology modeling and functional sites prediction of azoreductase enzyme from the cyanobacterium Nostoc sp. PCC7120 (2012), Interdiscip. Sci., 4, 310-318.
[Ooi 2012] Ooi, T.; Ogata, D.; Matsumoto, K.; Nakamura, G.; Yu, J.; Yao, M.; Kitamura, M.; Taguchi, S. Flavin-binding of azoreductase: Direct evidences for dual-binding property of apo-azoreductase with FMN and FAD (2012), J. Mol. Catal. B, 74, 204-208.
[Cui 2012] Cui, D.; Li, G.; Zhao, D.; Gu, X.; Wang, C.; Zhao, M. Purification and characterization of an azoreductase from Escherichia coli CD-2 possessing quinone reductase activity (2012), Process Biochem., 47, 544-549.
[Liu 2017] Liu, Y.N.; Zhang, F.; Li, J.; Li, D.B.; Liu, D.F.; Li, W.W.; Yu, H.Q. Exclusive extracellular bioreduction of methyl orange by azo reductase-free Geobacter sulfurreducens (2017), Environ. Sci. Technol., 51, 8616-8623 .
[Rathod 2017] Rathod, J.; Dhebar, S.; Archana, G. Efficient approach to enhance whole cell azo dye decolorization by heterologous overexpression of Enterococcus sp. L2 azoreductase (azoA) and Mycobacterium vaccae formate dehydrogenase (fdh) in different bacterial systems (2017), Int. Biodeter. Biodegrad., 124, 91-100 .
[Zhang 2015] Zhang, X.; Ng, I.; Chang, J. Cloning and characterization of a robust recombinant azoreductase from Shewanella xiamenensis BC01 (2015), J. Taiwan Inst. Chem. Eng., 61, 97-105 .
[Brissos 2014] Brissos, V.; Goncalves, N.; Melo, E.; Martins, L. Improving kinetic or thermodynamic stability of an azoreductase by directed evolution (2014), PLoS ONE, 9, e87209 .
[Suzuki 2019] Suzuki, H. Remarkable diversification of bacterial azoreductases primary sequences, structures, substrates, physiological roles, and biotechnological applications (2019), Appl. Microbiol. Biotechnol., 103, 3965-3978 .
[Qiao 2021] Qiao, X.; Gong, Y.; Mou, Y.; Zhang, Y.; Huang, Z.; Wen, X. Identification of a new azoreductase driven prodrug from bardoxolone methyl and 5-aminosalicylate for the treatment of colitis in mice (2021), Chin. J. Nat. Med., 19, 545-550 .